Reaction: 2 hydrogencarbonate [side 1] + oxalate [side 2] = 2 hydrogencarbonate [side 2] + oxalate [side 1]
Mass and charge balanced. Transport between compartments.
Compounds:
- hydrogencarbonate (MNXM1094693; chebi:17544), CHO3, charge -1, SMILES [H]OC(=O)[O-]
- oxalate (MNXM291; chebi:30623), C2O4, charge -2, SMILES O=C([O-])C(=O)[O-]

The same reaction in each source database:
- BiGG: Oxalate [cytosol] + 2 Bicarbonate [extracellular] = 2 Bicarbonate [cytosol] + Oxalate [extracellular]
- Rhea: oxalate(in) + 2 hydrogencarbonate(out) = oxalate(out) + 2 hydrogencarbonate(in)
- VMH: 2 Bicarbonate [cytosol] + oxalate(2-) [extracellular] => 2 Bicarbonate [extracellular] + oxalate(2-) [cytosol]

Names: Oxalate transport via bicarbonate countertransport

Source identifiers: BiGG OXAHCOtex, Rhea 72391, VMH OXAHCOtex
MetaNetX MNXR102235
